# TUBA1A (tubulin alpha 1a)

Organism: Homo sapiens
Source: PhosphoSitePlus regulatory sites

Modified sites with a known effect (7):
- K40 acetylation: DGQMPSDkTIGGGDD | domain Tubulin | function: activity, induced; acetylation; protein stabilization; molecular association, regulation; intracellular localization; phosphorylation | process: cell cycle regulation; carcinogenesis, induced; cell motility, induced; transcription, induced; cell motility, inhibited; signaling pathway regulation; cell adhesion, inhibited; DNA repair, induced; autophagy, induced; cell growth, induced; cell differentiation, induced; cell motility, altered; apoptosis, inhibited; cytoskeletal reorganization | protein binding: KIF5B (induced); NFAT1 (disrupted); LRRK2 (disrupted) | note: staining for trimethylation of H3K9 increased early in infection; acetylation of tubulin enables microtubules from this center to rotate the nucleus to maximizing virus replication; TMIGD1/moesin pathway may regulate tubulin acetylation, affecting cytoskeletal organization and cell motility; Runx2 silencing is accompanied by reduced microtubule stability ; inhibition a-tubulin K40 acetylation  in fibroblasts, fibroblast activation through YAP signaling, K40 inhibitsYAP cytoplasm-nucleus shuttle | PMID 12024216; 12606581; 17084703; 19185337; 19896110; 20308065; 20484055; 20978170; 21278340; 22193721; 22658602; 23580651; 24275654; 26382850; 26763233; 26870991; 27311481; 27311773; 27430620; 27454931; 27721410; 27836544; 28394342; 30190432; 31919191; 32514048; 32788234; 32846968; 32885602; 32908309; 34503512; 35504282; 35884497; 37457658
- K40 trimethylation: DGQMPSDkTIGGGDD | domain Tubulin | process: cell cycle regulation; cell motility, induced; cytoskeletal reorganization | note: crosstalk between TUBA1A K40me3 and a-TUBA1A K40ac ;  promotes microtubule formation in neurons; TUBA1A K40me3 promotes tubulin nucleation and microtubule polymerization;  neuronal migration in cerebral cortex during E14-E16 | PMID 27594515; 34226540
- K96 sumoylation: PEQLITGkEDAANNY | domain Tubulin | function: sumoylation | process: cytoskeletal reorganization | note: promotes microtubule catastrophe, attenuates MT polymerization, facilitates neurite extension | PMID 33394042
- S165 phosphorylation: SVDYGKKsKLEFSIY | domain Tubulin | process: cell cycle regulation; carcinogenesis, inhibited; cell growth, inhibited; cytoskeletal reorganization; transcription, altered | note: S165D-high expression of N-cadherin while suppressing E-cadherin protein, whereas for 165N  E-cadherin remains high, and  N-cadherin is decreased | PMID 30176291
- K166 sumoylation: VDYGKKSkLEFSIYP | function: sumoylation | process: cytoskeletal reorganization | note: promotes microtubule catastrophe, attenuates MT polymerization, facilitates neurite extension | PMID 33394042
- K304 sumoylation: EPANQMVkCDPRHGK | function: sumoylation | process: cytoskeletal reorganization | note: promotes microtubule catastrophe, attenuates MT polymerization, facilitates neurite extension | PMID 33394042
- K311 methylation: KCDPRHGkYMACCLL | domain Tubulin_C | function: molecular association, regulation; intracellular localization | protein binding: TFCP2 (induced) | note: TFCP2 recruits SETD8 to tubulin and enhances K311 methylation, while the inhibitor FQI1 inhibits TFCP2 methylation. | PMID 32111740

Protein type: Cytoskeletal; Motility/polarity/chemotaxis
UniProt: Q71U36
